MNXR114692: 8-amino-3,8-dideoxy-D-manno-octulosonate:2-oxoglutarate aminotransferase

Reaction: 2-oxoglutarate (MNXM1368744) + 8-amino-3,8-dideoxy-alpha-D-manno-octulosonate (MNXM146993) = 3,8-dideoxy-8-oxo-alpha-D-manno-octulosonate (MNXM146078) + L-glutamate (MNXM741173)
Mass and charge balanced.
EC numbers: 2.6.1.109 (8-amino-3,8-dideoxy-alpha-D-manno-octulosonate transaminase)

The same reaction in each source database:
- KEGG R11395 (8-amino-3,8-dideoxy-D-manno-octulosonate:2-oxoglutarate aminotransferase): 8-Amino-3,8-dideoxy-D-manno-octulosonate + 2-Oxoglutarate <=> 8-Dehydro-3-deoxy-D-manno-octulosonate + L-Glutamate
- MetaCyc RXN-16747: 3,8-dideoxy-8-oxo-alpha-D-manno-octulosonate + L-glutamate <=> 8-amino-3,8-dideoxy-alpha-D-manno-octulosonate + 2-oxoglutarate
- Rhea 46892: 8-amino-3,8-dideoxy-alpha-D-manno-octulosonate + 2-oxoglutarate = 3,8-dideoxy-8-oxo-alpha-D-manno-octulosonate + L-glutamate
- ModelSEED rxn47366: L-Glutamate + (2R,4R,5R,6S)-2,4,5-trihydroxy-6-[(1S)-1-hydroxy-2-oxoethyl]oxane-2-carboxylate = 2-Oxoglutarate + 8-amino-3,8-dideoxy-D-manno-2-octulosonate
